Organism: Homo sapiens

Ligands in cell-cell communication lists:
- SLURP1 (Secreted Ly-6/uPAR-related protein 1): listed by CellChatDB (via LIANA), CellChatDB v2, OmniPath ligrecextra; SLURP signalling; secreted signaling; KEGG: hsa04080
- SLURP2 (Secreted Ly-6/uPAR domain-containing protein 2): listed by CellChatDB (via LIANA), CellChatDB v2, OmniPath ligrecextra; SLURP signalling; secreted signaling; KEGG: hsa04080
- Acetylcholine: listed by MEBOCOST, MetaLinksDB; metabolite receptor; metabolite activation
- Ach (made or released through CHAT+SLC18A3): listed by NeuronChatDB; Neurotransmitter

Receptor: CHRNG
Protein name: Acetylcholine receptor subunit gamma